Organism: Rattus norvegicus
Source: PhosphoSitePlus disease-associated sites

Proteins with decreased modification (3):
- Akt1 (AKT serine/threonine kinase 1): S473-p decreased (using DISC1 ser704cys allele); PMID 16959794
- Mapk1 (mitogen activated protein kinase 1): Y185-p decreased (using DISC1 ser704cys allele); T183-p decreased (using DISC1 ser704cys allele); PMID 16959794
- Mapk3 (mitogen activated protein kinase 3): Y205-p decreased (using DISC1 ser704cys allele); T203-p decreased (using DISC1 ser704cys allele); PMID 16959794

Disease: major depressive disorder
